Sirolimus
Cavia, Comparative Toxicogenomics Database, MeSH D020123

Sirolimus analog results in decreased activity of protein:
- ITPR1 (PMID 16278292)

Sirolimus results in decreased activity of protein:
- ITPR1 (PMID 16278292)

Interactions in context:
- Sirolimus inhibits the reaction [FKBP1A protein binds to ITPR1 protein] (PMID 16278292)
